RHEA:56360: 13-deoxycarminomycin + NADPH + O2 + H(+) = 13-dihydrocarminomycin + NADP(+) + H2O

Left side:
- 13-deoxycarminomycin [13-deoxycarminomycin(1+)]: CHEBI:140329; formula C26H30NO9, charge 1; SMILES CC[C@]1(O)Cc2c(O)c3c(c(O)c2[C@@H](O[C@H]2C[C@H]([NH3+])[C@H](O)[C@H](C)O2)C1)C(=O)c1c(O)cccc1C3=O
- NADPH [NADPH(4−)]: CHEBI:57783; formula C21H26N7O17P3, charge -4; SMILES NC(=O)C1=CN([C@@H]2O[C@H](COP(=O)([O-])OP(=O)([O-])OC[C@H]3O[C@@H](n4cnc5c(N)ncnc54)[C@H](OP(=O)([O-])[O-])[C@@H]3O)[C@@H](O)[C@H]2O)C=CC1
- O2 [dioxygen]: CHEBI:15379; formula O2, charge 0; SMILES O=O
- H(+) [hydron]: CHEBI:15378; formula H, charge 1; SMILES [H+]
Right side:
- 13-dihydrocarminomycin [(13R)-13-dihydrocarminomycin(1+)]: CHEBI:140330; formula C26H30NO10, charge 1; SMILES C[C@@H]1O[C@@H](O[C@H]2C[C@](O)([C@@H](C)O)Cc3c(O)c4c(c(O)c32)C(=O)c2c(O)cccc2C4=O)C[C@H]([NH3+])[C@@H]1O
- NADP(+) [NADP(3−)]: CHEBI:58349; formula C21H25N7O17P3, charge -3; SMILES NC(=O)c1ccc[n+]([C@@H]2O[C@H](COP(=O)([O-])OP(=O)([O-])OC[C@H]3O[C@@H](n4cnc5c(N)ncnc54)[C@H](OP(=O)([O-])[O-])[C@@H]3O)[C@@H](O)[C@H]2O)c1
- H2O [water]: CHEBI:15377; formula H2O, charge 0; SMILES O
Reaction SMILES (left to right): CC[C@]1(O)CC2=C(C(O)=C3C(=O)C4=C(O)C=CC=C4C(=O)C3=C2O)[C@@H](O[C@H]2C[C@H]([NH3+])[C@H](O)[C@H](C)O2)C1.NC(=O)C1=CN([C@@H]2O[C@H](COP(=O)([O-])OP(=O)([O-])OC[C@H]3O[C@@H](N4C=NC5=C4N=CN=C5N)[C@H](OP(=O)([O-])[O-])[C@@H]3O)[C@@H](O)[C@H]2O)C=CC1.O=O.[H+]>>C[C@@H]1O[C@@H](O[C@H]2C[C@](O)([C@@H](C)O)CC3=C2C(O)=C2C(=O)C4=C(O)C=CC=C4C(=O)C2=C3O)C[C@H]([NH3+])[C@@H]1O.NC(=O)C1=CC=C[N+]([C@@H]2O[C@H](COP(=O)([O-])OP(=O)([O-])OC[C@H]3O[C@@H](N4C=NC5=C4N=CN=C5N)[C@H](OP(=O)([O-])[O-])[C@@H]3O)[C@@H](O)[C@H]2O)=C1.[H]O[H]
Status: approved, chemically balanced.
Cross-references: MetaCyc RXN-16478; KEGG R06691

Enzymes curated in Swiss-Prot (3 proteins, 3 organisms):
- Streptomyces peucetius: doxA, Cytochrome P-450 monooxygenase DoxA (Q9ZAU3; experimental; PMID:9864344)
- Streptomyces peucetius subsp. caesius: doxA, Cytochrome P-450 monooxygenase DoxA (Q93MI2; experimental; PMID:5365804)
- Streptomyces sp. (strain C5): doxA, Cytochrome P-450 monooxygenase DoxA (Q59971; experimental; PMID:11463295, PMID:8655530, PMID:9098063, PMID:9864343)

Literature: PMID:9864343, PMID:11463295, PMID:9098063
